Possible Homo sapiens genes, matched automatically to the figure's text: BDKRB2, BDKRB1, CCL2, TRPV1

Caption: The tumor microenvironment constitutes a dynamic cellular ecosystem that secretes multiple algogenic mediators that collectively induce peripheral sensitization of tumor-innervating sensory neurons. Pro-nociceptive factors including CCL2, PGE2, GM-CSF, IL-6, TNF-α and IL-1β bind to their cognate receptors, triggering downstream phosphorylation events that lower neuronal activation thresholds. This results in enhanced signal transduction through downstream pathways. Concurrently, Nav1.7 undergoes phosphorylation-induced activation while Kv7 experiences functional downregulation. These changes synergize with TRPV1 sensitization and Ca2+ 3.2 activation to generate ectopic action potentials. The resultant neuronal hyperexcitability manifests clinically as spontaneous pain and mechanical hyperalgesia. Reproduced with permission from reference. Molecular biomedicine vol. 6,1 45. 28 June 2025 [129]. Creative Commons Attribution 4.0 International License. Copyright © 2025. The Author(s)
Paper: Pharmacological Management of Cancer Pain: Advances in Treatment Strategies and Drug Delivery Systems. Xueying Yang, et al. Pharmaceutics. 2026 Jan;18(1). PMC12845463, F2
Pathway figure: Tumor microenvironment constitutes a dynamic cellular ecosystem that secretes multiple algogenic mediators that collectively induce peripheral sensitization of tumor-innervating sensory neurons
